SynGO synapse annotation of C9orf72
GO-CAM causal activity model. Organism: Mus musculus.
Rationale: Figure 2: The N-terminal longin domain of C9orf72 interacts with the conserved C domain of synapsins. Figure 7: Loss of C9orf72 strongly reduced synaptic vesicle pools in the hippocampus in vivo, as shown by transmission electron micrographs of the CA3 region of the hippocampus from 12-week old C9orf72-WT or C9orf72-KO mice.. Experimental description: Figure 7: "12-week old C9orf72-WT or C9orf72-KO mice" knockout: "C9orf72 KO mice were generated using the Cre-LoxP system. A foxed mouse line for the conditional deletion of C9orf72 exons 3-4, coding for the two C9orf72 ATG start codons, was generated in a mixed C57BL/6 and 129Sv strain (GenOway S.A., France)"
Gene products: C9orf72

Annotated activities:
1. activity of C9orf72 [electron microscopy: PMID 35876881]
   part of: regulation of synaptic vesicle cycle (occurs in hippocampal formation) [PMID 35876881]